Regulon: dicA regulon
Species: Escherichia coli str. K-12 substr. MG1655
Database: Abasy Atlas
Regulator gene: b1570, DNA-binding transcriptional dual regulator DicA

Repressed targets (8):
- ydfE (b1577), Qin prophage; predicted protein: strong evidence
- ydfD (b1576), Qin prophage; predicted protein: strong evidence
- dicB (b1575), Qin prophage; cell division inhibition protein: strong evidence
- dicC (b1569), Qin prophage; DNA-binding transcriptional regulator for DicB: strong evidence
- insD7 (ECOK12F020): strong evidence
- ydfW (b1567), Qin prophage; predicted protein: strong evidence
- intQ (b1579), Qin prophage; predicted defective integrase: strong evidence
- ydfX (b1568), Qin prophage; predicted protein: strong evidence
